Organism: Mus musculus
Source: CORUM 5.0

Subunits:
- Casp8
- Fadd
- Ripk1
- Zbp1

Complex: Casp8-Fadd-Ripk1-Zbp1 complex, TRIF-induced